Mitochondrial transcription termination
Signed pathway graph from Reactome. Organism: Homo sapiens.
Genes (1): MTERF1

mTERF:mitochondrial transcription termination sequence is a complex of MTERF